Pyruvate fermentation to lactate in Mycoplasma mobile (strain ATCC 43663 / 163K / NCTC 11711) (Mesomycoplasma mobile)

Class: Fermentation

Sub-pathway: (S)-lactate from pyruvate
Step 1 of 1: L-lactate dehydrogenase, gene ldh (MMOB0410), UniProt Q6KIP9, EC 1.1.1.27
  (S)-lactate + NAD(+) = pyruvate + NADH + H(+) [RHEA:23444]
  Location: Cytoplasm
  Function: Catalyzes the conversion of lactate to pyruvate.
  Evidence for the pathway: by sequence model
